Organism: Mus musculus

Ligands in cell-cell communication lists:
- Olah (S-acyl fatty acid synthase thioesterase, medium chain): listed by OmniPath ligrecextra

Receptor: Q3UY21